microRNA 10b
KEGG ortholog K17393
Symbol: MIR10B

[Pathways]
Proteoglycans in cancer (ko05205)
MicroRNAs in cancer (ko05206)

[Functional classification]
KEGG Orthology (KO) > Brite Hierarchies > RNA family > Non-coding RNAs
Non-coding RNAs > Micro RNA > miRNA

[Genes in model organisms]
Homo sapiens (human): MIR10B
Mus musculus (house mouse): Mir10b
Rattus norvegicus (rat): Mir10b
Danio rerio (zebrafish): dre-mir-10b-2, mir10b-1

[References]
Lund AH. miR-10 in development and cancer. Cell Death Differ 17:209-14 (2010) doi:10.1038/cdd.2009.58
